Category: Apolipoprotein O/MICOS complex subunit Mic27
Organism: Homo sapiens
Source: UniProt family, family

Members (2):
- APOO, APOOL